One subsystem of iG2583_1286, a genome-scale metabolic model of Escherichia coli O55:H7 str. CB9615: 2 reactions and 6 genes.

1. Phosphoethanolamine lipid IVa transport via vector periplasm to extracellular
   Periplasmic lipid A binding protein + 1' Phosphoethanolamin lipidIVa -> 1' Phosphoethanolamin lipidIVa  (periplasm)
   Genes: (lptB [G2583_3926] and yjgP [G2583_5091] and yjgQ [G2583_5092]) or (lptB [G2583_3926] and yjgP [G2583_5091] and yjgQ [G2583_5092] and yrbK [G2583_3924])

2. Phosphoethanolamine lipid IVa transport via vector periplasm to extracellular
   1' Phosphoethanolamin lipidIVa [periplasm] -> Periplasmic lipid A binding protein [periplasm] + 1' Phosphoethanolamin lipidIVa [extracellular space]
   Genes: imp [G2583_0058] and rlpB [G2583_0804]

Subsystem: Lipopolysaccharide Biosynthesis Recycling